Organism: Enterobacter sp. (strain 638)

Member: Glycogen debranching enzyme, gene glgX (Ent638_3839), UniProt A4WFL4, EC 3.2.1.196
  Hydrolysis of (1->6)-alpha-D-glucosidic linkages to branches with degrees of polymerization of three or four glucose residues in limit dextrin.
  Evidence for the pathway: by sequence model

Pathway: glycogen degradation (glycan degradation) in Enterobacter sp. (strain 638).
